pathway: Diterpenoid biosynthesis

ModelSEED model template for microbial. Each reaction is followed by the functional roles that bring it into a model.

Geranylgeranyl diphosphate <=> PPi + Casbene (rxn01488; conditional)
Geranylgeranyl diphosphate <=> Copalyl diphosphate (rxn01490; conditional)
Copalyl diphosphate <=> PPi + ent-Kaurene (rxn03452; conditional)
NADPH + O2 + H+ + ent-Kaurene <=> H2O + NADP + Kaurenol (rxn04165; conditional)
NADPH + O2 + H+ + Kaurenol <=> 2 H2O + NADP + Kaurenal (rxn04166; conditional)
NADPH + O2 + Kaurenal <=> H2O + NADP + Kaurenic acid (rxn04167; conditional)
NADPH + O2 + H+ + Kaurenic acid <=> H2O + NADP + (-)-Kaur-16-en-7beta-ol-19-oic acid (rxn04168; conditional)
NADPH + O2 + H+ + (-)-Kaur-16-en-7beta-ol-19-oic acid <=> 2 H2O + NADP + Gibberellin A12 aldehyde (rxn04169; conditional)
NADPH + O2 + Gibberellin A12 aldehyde <=> H2O + NADP + Gibberellin A12 (rxn04171; conditional)
O2 + 2-Oxoglutarate + Gibberellin A12 <=> CO2 + Succinate + Gibberellin A15 open lactone (rxn04195; conditional)
O2 + 2-Oxoglutarate + Gibberellin A15 open lactone <=> H2O + CO2 + Succinate + Gibberellin A24 (rxn04196; conditional)
O2 + 2-Oxoglutarate + Gibberellin A24 <=> CO2 + Succinate + Gibberellin A36 (rxn04208; gapfilling)
O2 + 2-Oxoglutarate + Gibberellin 20 <=> CO2 + Succinate + Gibberellin 1 (rxn02158; conditional)
O2 + 2-Oxoglutarate + Gibberellin 1 <=> CO2 + Succinate + Gibberellin A8 (rxn02157; conditional)
O2 + 2-Oxoglutarate + Gibberellin 20 <=> CO2 + Succinate + Gibberellin A29 (rxn02699; conditional)
O2 + 2-Oxoglutarate + Gibberellin A53 <=> CO2 + Succinate + Gibberellin A44 diacid (rxn03453; conditional)
O2 + 2-Oxoglutarate + Gibberellin A44 diacid <=> H2O + CO2 + Succinate + Gibberellin 19 (rxn02697; conditional)
Geranylgeranyl diphosphate <=> PPi + Taxa-4,11-diene (rxn04179; conditional)
Acetyl-CoA + Taxa-4(20),11(12)-dien-5alpha-ol <=> CoA + Taxa-4(20),11(12)-dien-5alpha-yl acetate (rxn04180; conditional)
NADPH + O2 + H+ + Taxa-4(20),11(12)-dien-5alpha-yl acetate <=> H2O + NADP + 5alpha-Acetoxytaxa-4(20),11(12)-dien-10beta-ol (rxn04182; conditional)
NADPH + O2 + H+ + 5alpha-Acetoxytaxa-4(20),11(12)-dien-10beta-ol => H2O + NADP + 10beta,14beta-dihydroxytaxa-4(20),11-dien-5alpha-yl acetate (rxn16708; conditional)
NADPH + O2 + H+ + Taxa-4(20),11(12)-dien-5alpha-ol <=> H2O + NADP + Taxa-4(20),11(12)-dien-5alpha,13alpha-diol (rxn04181; conditional)
Benzoyl-CoA + 10-Deacetyl-2-debenzoylbaccatin III <=> CoA + 10-Deacetylbaccatin III (rxn04183; conditional)
Acetyl-CoA + 10-Deacetylbaccatin III <=> CoA + Baccatin III (rxn04184; conditional)
Baccatin III + beta-Phenylalanoyl-CoA <=> CoA + 3'-N-Debenzoyl-2'-deoxytaxol (rxn12021; conditional)
Geranylgeranyl diphosphate <=> syn-Copalyl diphosphate (rxn04185; conditional)
O2 + 2-Oxoglutarate + Gibberellin A9 <=> CO2 + Succinate + Gibberellin A4 (rxn04209; conditional)
O2 + 2-Oxoglutarate + Gibberellin A4 <=> CO2 + Succinate + Gibberellin A34 (rxn04211; conditional)
O2 + 2-Oxoglutarate + Gibberellin A9 <=> CO2 + Succinate + Gibberellin A51 (rxn04210; conditional)
Gibberellin 20 <=> 2 H+ + Gibberellin A5 (rxn04219; conditional)
Benzoyl-CoA + 3'-N-Debenzoyltaxol <=> CoA + H+ + Paclitaxel (rxn12020; conditional)
H2O + Geranylgeranyl diphosphate <=> PPi + Geranylgeraniol (rxn14009; conditional)
Geranylgeranyl diphosphate => PPi + Fusicocca-2,10(14)-diene (rxn15987; conditional)
NADPH + O2 + H+ + ent-Isokaurene => H2O + NADP + ent-2alpha-Hydroxyisokaurene (rxn16702; conditional)
3 NADPH + 3 O2 + 2 H+ + 9beta-Pimara-7,15-diene => 4 H2O + 3 NADP + 9beta-Pimara-7,15-dien-19-oate (rxn16706; conditional)
9beta-Pimara-7,15-dien-19-oate <=> 3beta-Hydroxy-9beta-pimara-7,15-diene-19,6beta-olide (rxn15983; gapfilling)
NAD + 3beta-Hydroxy-9beta-pimara-7,15-diene-19,6beta-olide <=> NADH + H+ + Momilactone A (rxn14153; conditional)
  requires: momilactone-A synthase (EC 1.1.1.295)
NADPH + O2 + H+ + ent-Cassa-12,15-diene => H2O + NADP + ent-11beta-Hydroxycassa-12,15-diene (rxn16707; conditional)
H2O + Geranylgeranyl diphosphate => PPi + (13E)-Labda-7,13-dien-15-ol (rxn16714; conditional)
3 NADPH + 3 O2 + 2 H+ + Stemod-13(17)-ene => 4 H2O + 3 NADP + syn-Stemoden-19-oate (rxn16759; conditional)
H2O + Geranylgeranyl diphosphate => (13E)-8alpha-hydroxylabda-13-en-15-yl diphosphate (rxn22126; gapfilling)
NADPH + O2 + H+ + (-)-Kaur-16-en-7beta-ol-19-oic acid <=> H2O + NADP + 6beta,7beta-Dihydroxykaurenoic acid (rxn04170; conditional)
Copalyl diphosphate <=> PPi + (+)-Sandaracopimaradiene (rxn04174; conditional)
Copalyl diphosphate <=> PPi + Abietadiene (rxn04175; conditional)
Copalyl diphosphate <=> PPi + Levopimaradiene (rxn04176; conditional)
Copalyl diphosphate <=> PPi + Neoabietadiene (rxn04177; conditional)
Copalyl diphosphate <=> PPi + Palustradiene (rxn04178; conditional)
NADP + 3beta-Hydroxy-9beta-pimara-7,15-diene-19,6beta-olide <=> NADPH + H+ + Momilactone A (rxn14239; conditional)
  requires: momilactone-A synthase (EC 1.1.1.295)